# beta-Amyrin + Oxygen + [Reduced NADPH---hemoprotein reductase] <=> Erythrodiol + [Oxidized NADPH---hemoprotein reductase] + H2O
KEGG reaction R10921

## Equation
beta-Amyrin + Oxygen + [Reduced NADPH---hemoprotein reductase] <=> Erythrodiol + [Oxidized NADPH---hemoprotein reductase] + H2O

## Compounds
* H2O (C00001, H2O)
* Oxygen (C00007, O2)
* [Reduced NADPH---hemoprotein reductase] (C03024)
* [Oxidized NADPH---hemoprotein reductase] (C03161)
* beta-Amyrin (C08616, C30H50O)
* Erythrodiol (C20945, C30H50O2)

## Substrate-product pairs
* beta-Amyrin / Erythrodiol (RC00257)

## Enzymes
* beta-amyrin 28-monooxygenase (EC 1.14.14.126)
* Transferred to (EC 1.14.13.201)

## Comment
* the first step of three-step reaction (see R10924, R10921+R10922+R10923)

## Cross-references
* RHEA: 43075
